Pathway: coenzyme A biosynthesis
Organism: Ralstonia nicotianae (strain ATCC BAA-1114 / GMI1000) (Ralstonia solanacearum)

Class: Cofactor biosynthesis

Sub-pathway: CoA from (R)-pantothenate
Step 1 of 5: Type III pantothenate kinase, gene coaX (RSc0311), UniProt Q8Y2M4, EC 2.7.1.33
  (R)-pantothenate + ATP = (R)-4'-phosphopantothenate + ADP + H(+) [RHEA:16373]
  Cofactors: NH4(+), K(+)
  Location: Cytoplasm
  Evidence for the pathway: by sequence model
Step 4 of 5: Phosphopantetheine adenylyltransferase, gene coaD (RSc0390), UniProt Q8Y2E6, EC 2.7.7.3
  (R)-4'-phosphopantetheine + ATP + H(+) = 3'-dephospho-CoA + diphosphate [RHEA:19801]
  Cofactors: Mg(2+)
  Location: Cytoplasm
  Evidence for the pathway: by sequence model
Step 5 of 5: Dephospho-CoA kinase, gene coaE (RSc2828), UniProt Q8XVK2, EC 2.7.1.24
  3'-dephospho-CoA + ATP = ADP + CoA + H(+) [RHEA:18245]
  Location: Cytoplasm
  Evidence for the pathway: by sequence model
